Complex: DNA mismatch repair MutSbeta complex
Organism: Saccharomyces cerevisiae S288C
Complex Portal accession: CPX-1036
Also called: MSH2-MSH3 complex
Assembly: Heterodimer

Mismatch repair complex, involved in the recognition and repair of insertion/deletion mismatches. Active in both targeted gene replacement in which a targeted sequence in the genome is replaced with a selectable gene from a linear targeting DNA, and the single-strand annealing pathway of recombination between direct repeats. Direct repeats flanking a double-stranded break is annealed by RAD52 (P06778) and further stabilized by MSH2-MSH3 which has similar activities on both the leading and lagging strands of replication. MSH2-MSH3 appear to facilitate targeted integration by the two-end invasion pathway while simultaneously inhibiting the single-strand assimilation pathway.

Gene Ontology: mismatched DNA binding (GO:0030983); MutSbeta complex (GO:0032302); mismatch repair (GO:0006298)

Components:
- MSH3 (DNA mismatch repair protein MSH3, UniProt P25336), 1 copy
- MSH2 (DNA mismatch repair protein MSH2, UniProt P25847), 1 copy

Evidence: physical interaction evidence used in manual assertion (ECO:0000353); intact:EBI-1368866
References: PMID 10915870, PMID 17592146, PMID 15920474